STAP2: innate immunity interactions
Curated in InnateDB. Organism: Homo sapiens.

- Complex of 3 interactors (physical association). anti tag coimmunoprecipitation, kidney cell line, PMID 16365431
- STAP2 physically interacts with IKBKB (physical interaction). anti tag coimmunoprecipitation, kidney cell line, PMID 16365431; coimmunoprecipitation, monocyte, peripheral blood, PMID 16365431; pull down, PMID 16365431
- STAP2 physically interacts with MYD88 (physical interaction). anti tag coimmunoprecipitation, kidney cell line, PMID 16365431; pull down, PMID 16365431